2'-Hydroxydihydrodaidzein (cpd02238) in ModelSEED biochemistry

formula C15H12O5, charge 0, mass 272.0; SMILES O=C1c2ccc(O)cc2OCC1c1ccc(O)cc1O; InChIKey WBOWBLGZAXVREM-UHFFFAOYSA-N

Synonyms: (3R)-2'-hydroxydihydrodaidzein; 2',4',7-trihydroxyisoflavanone; 2'-Hydroxy-2,3-dihydrodaidzein; 2'-hydroxy-2,3-dihydrodaidzein; 3-(2,4-dihydroxyphenyl)-7-hydroxy-2,3-dihydro-4H-chromen-4-one

KEGG C03567; MetaCyc 2-HYDROXY-23-DIHYDRODAIDZEIN; ChEBI 16035

Formed in:
- NADPH + O2 + H+ + (S)-4',7-dihydroxyisoflavanone => H2O + NADP + 2'-Hydroxydihydrodaidzein (rxn22014, EC 1.14.13.89)
- O2 + Reduced flavin + (S)-4',7-dihydroxyisoflavanone <=> H2O + H+ + 2'-Hydroxydihydrodaidzein + Flavin (rxn43471, EC 1.14.14.90)
- NADP + (3R)-3-(2,4-dihydroxyphenyl)-3,4-dihydro-2H-1-benzopyran-4,7-diol <=> NADPH + H+ + 2'-Hydroxydihydrodaidzein (rxn45015)
- O2 + Reduced flavin + (R)-dihydrodaidzein <=> H2O + H+ + 2'-Hydroxydihydrodaidzein + Flavin (rxn60237)
Consumed in:
- NADP + 2'-Hydroxydihydrodaidzein <=> NADPH + 2 H+ + 2'-Hydroxydaidzein (rxn02784, EC 1.3.1.51)
- NADPH + H+ + 2'-Hydroxydihydrodaidzein => H2O + NADP + (6aR,11aR)-3,9-Dihydroxypterocarpan (rxn07542, EC 1.1.1.246)
- 2'-Hydroxydihydrodaidzein <=> H2O + Anhydroglycinol (rxn22015)